MNXR195030: togavirin

Reaction: SLAIE-Edans + Dabcyl-GAEEW = Dabcyl-GAEEWSLAIE-Edans + H2O
Not balanced or not checked.
Compounds:
- SLAIE-Edans (MNXM1137352; sabiorkM:31756)
- Dabcyl-GAEEW (MNXM1137353; sabiorkM:31757)
- Dabcyl-GAEEWSLAIE-Edans (MNXM1137354; sabiorkM:31758)
- H2O (WATER; mnx:WATER), H2O, charge 0, SMILES [H]O[H]
EC numbers: 3.4.21.90 (togavirin)

The same reaction in each source database:
- SABIO-RK 15615: H2O + Dabcyl-GAEEWSLAIE-Edans = SLAIE-Edans + Dabcyl-GAEEW
